Automatic matches of the figure's words to Homo sapiens gene names (unchecked): NPLOC4, RNF20, EFCC1, ZNF143, VCP, PLAA, UFD1

Caption: Cell cycle regulation by Rad6. (A) Cell cycle entry is initiated by phosphorylation of Whi5 by Cln3-Cdc28, which leads to nuclear exclusion of Whi5 and activation of SBF. SBF activates the G1 transcriptional program, which includes the cyclins CLN1 and CLN2, which in a positive feedback loop further phosphorylate and inhibit Whi5 to induce efficient cell cycle entry. (B) Doa1 supplies ubiquitin to the pool of free ubiquitin. Rad6 forms a link between the pool of free ubiquitin and the cell cycle by promoting transcription of cyclins. (C) Cdc48 promotes cell cycle progression in at least two ways. It promotes degradation of Far1, presumably through its binding partners Ufd1 and Npl4. This relieves the inhibition of Cln-Cdc28 complexes, in particular when cells recover from pheromone-induced cell cycle arrest. In addition, Cdc48 promotes cell cycle progression by increasing the expression of cyclins through the Doa1-ubiqtuin-Rad6-Bre1 pathway.
Paper: What makes the engine hum. Jorrit M Enserink, et al. Cell Cycle. 2012 Jan 15;11(2):249-252. PMC3356825, F1
Pathway figure: Cell cycle regulation by Rad6
